Tebapivat (USAN/INN)
KEGG drug D13032

Properties:
- Formula: C18H16N8OS
- Exact mass: 392.1168
- Mol weight: 392.44

Efficacy:
- Anti-anemic, Pyruvate kinase-R activator

Targets:
- PKLR

Pathways of the targets:
- Glycolysis / Gluconeogenesis (hsa00010)
- Pyruvate metabolism (hsa00620)

Classification:
- Target-based classification of drugs > Enzymes > Transferases (EC2) > Phosphotransferase > PKLR

Comment:
- Treatment of hemolytic anemias associated with sickle cell disease; and other hematopoietic disorders, like anemia associated with myelodysplastic syndrome

Cross-references:
- CAS: 2283422-04-6
- PubChem: 505120121
